Reaction: UDPglucose + Kaempferol 3-O-glucoside <-> UDP + Kaempferol 3-O-beta-D-glucosyl-(1->2)-beta-D-glucoside (SABIO-RK)
Pathways: Biosynthesis of secondary metabolites; Flavone and flavonol biosynthesis
KEGG Reaction: R06804